Glycosphingolipid metabolism in Homo sapiens
Subsystem of Recon3D, a genome-scale metabolic model of Homo sapiens. It holds 71 reactions and 54 genes.

reaction | equation | compartment | EC | gene rule | PMID
RE2677E_1: N-Acylsphingosine Galactosyltransferase | Ceramide (homo sapiens) + UDPgalactose -> Galactocerebroside (homo sapiens) + H+ + UDP | extracellular space | - | - | -
RE2677N_1: N-Acylsphingosine Galactosyltransferase | Ceramide (homo sapiens) + UDPgalactose -> Galactocerebroside (homo sapiens) + H+ + UDP | nucleus | - | - | -
RE2717L: Galactosylceramidase | Psychosine(1+); Galactosylsphingosine + H2O -> D-Galactose + Sphingosine cytosol | lysosome | - | GALC | -
HMR_0873: 3-Galactosyl-N-Acetylglucosaminide 4-Alpha-L-Fucosyltransferase | (Gal)3 (Glc)1 (GlcNAc)1 (LFuc)2 (Cer)1 + GDP + H+ <-> Type IB glycolipid + GDP-L-fucose | cytosol | - | FUT5 or FUT6 or FUT3 | -
HMR_0870: 3-Galactosyl-N-Acetylglucosaminide 4-Alpha-L-Fucosyltransferase | Type IA glycolipid + GDP-L-fucose -> (Gal)2 (GalNAc)1 (Glc)1 (GlcNAc)1 (LFuc)2 (Cer)1 + GDP + H+ | cytosol | - | FUT5 or FUT6 or FUT3 | -
HMR_0911: 4-Galactosyl-N-Acetylglucosaminide 3-Alpha-L-Fucosyltransferase | I-antigen + GDP-L-fucose -> III3Fuc-nLc6Cer + GDP + H+ | cytosol | - | FUT5 or FUT6 or FUT3 or FUT9 or FUT4 | -
HMR_0864: Galactoside 2-Alpha-L-Fucosyltransferase | Lc4Cer + GDP-L-fucose -> Fuc-alpha1->2Gal-beta1->3GlcNAc-beta1->3Gal-beta1->4Glc-beta1-1'Cer + GDP + H+ | cytosol | - | FUT1 or FUT2 | -
HMR_0868: Fucosylgalactoside 3-Alpha-Galactosyltransferase | Fuc-alpha1->2Gal-beta1->3GlcNAc-beta1->3Gal-beta1->4Glc-beta1-1'Cer + UDPgalactose -> Type IB glycolipid + H+ + UDP | cytosol | - | ABO or ABO | -
HMR_0867: HMR 0867 | Fuc-alpha1->2Gal-beta1->3GlcNAc-beta1->3Gal-beta1->4Glc-beta1-1'Cer + UDP-N-acetyl-D-galactosamine -> Type IA glycolipid + H+ + UDP | cytosol | - | ABO or ABO | -
HMR_0878: 4-Galactosyl-N-Acetylglucosaminide 3-Alpha-L-Fucosyltransferase | Sialyl-3-paragloboside + GDP-L-fucose -> IV3-a-NeuAc,III3-a-Fuc-nLc4Cer + GDP + H+ | cytosol | - | FUT9 or FUT7 or FUT4 | -
HMR_0908: Galactoside 2-Alpha-L-Fucosyltransferase | Lactoisooctaosylceramide ((Gal)4 (Glc)1 (GlcNAc)3 (Cer)1) + GDP-L-fucose -> Monofucosyllactoisooctaosylceramide + GDP | cytosol | - | FUT1 or FUT2 | -
HMR_0909: Galactoside 2-Alpha-L-Fucosyltransferase | Monofucosyllactoisooctaosylceramide + GDP-L-fucose -> (Gal)4 (Glc)1 (GlcNAc)3 (LFuc)2 (Cer)1 + GDP | cytosol | - | FUT1 or FUT2 | -
HMR_0912: UDP-Alpha-D-Galactose:Sphingosine 1-Beta-Galactosyltransferase | Sphingosine cytosol + UDPgalactose <-> Psychosine(1+); Galactosylsphingosine + H+ + UDP | cytosol | - | - | -
RE2677G_1: N-Acylsphingosine Galactosyltransferase | Ceramide (homo sapiens) + UDPgalactose -> Galactocerebroside (homo sapiens) + H+ + UDP | golgi apparatus | - | - | -
B3GNT38g: UDP-GlcNAc:betaGal beta-1,3-N-acetylglucosaminyltransferase 3, Golgi apparatus | Galactocerebroside (homo sapiens) + UDPgalactose -> Digalactosylceramide + H+ + UDP | golgi apparatus | - | B4GALT6 | -
RE2677R_1: N-Acylsphingosine Galactosyltransferase | Ceramide (homo sapiens) + UDPgalactose -> Galactocerebroside (homo sapiens) + H+ + UDP | endoplasmic reticulum | - | UGT8 or B4GALT6 | -
RE2675C2: Re2675C2 | Dihydroceramide (homo sapiens) + H+ + NADPH + O2 -> Ceramide (homo sapiens) + 2 H2O + NADP+ | cytosol | - | - | -
RE2677C_1: N-Acylsphingosine Galactosyltransferase | Ceramide (homo sapiens) + UDPgalactose -> Galactocerebroside (homo sapiens) + H+ + UDP | cytosol | - | - | -
RE2666C_1: RE2666C | Galactocerebroside (homo sapiens) + UDPgalactose -> Digalactosylceramide + H+ + UDP | cytosol | - | - | -
HMR_0793: Galactosylceramidase | Galactocerebroside (homo sapiens) + H2O -> Ceramide (homo sapiens) + D-Glucose | lysosome | - | GALC | -
HMR_0811: Alpha-N-Acetylgalactosaminidase | N-Acetyl-D-galactosaminyl-N-Acetyl-D-galactosaminyl-1,3-D-galactosyl-1,4-D-galactosyl-1,4-D-glucosylceramide + H2O -> N-Acetyl-D-galactosamine + Globoside (homo sapiens) | cytosol | - | NAGA | -
HMR_0807: Beta-N-Acetylhexosaminidase | Globoside (homo sapiens) + H2O -> N-Acetyl-D-galactosamine + Trihexosyl ceramide (homo sapiens) | cytosol | - | HEXB or HEXD or HEXA | -
HMR_0803: Alpha-Galactosidase | H2O + Trihexosyl ceramide (homo sapiens) -> D-Galactose + Galactosyl glucosyl ceramide | cytosol | - | GLA | -
HMR_0824: Lactosylceramide Alpha-2, 3-Sialyltransferase | CMP-N-acetylneuraminate + Galactosyl glucosyl ceramide -> CMP + Ganglioside GM3 (homo sapiens) + H+ | cytosol | - | ST3GAL5 | -
HMR_0825: Exo-Alpha-Sialidase | Ganglioside GM3 (homo sapiens) + H2O -> N-Acetylneuraminate + Galactosyl glucosyl ceramide | cytosol | - | NEU2 or NEU3 or NEU4 or NEU1 or NEU1 or NEU1 | -
HMR_0815: (N-Acetylneuraminyl)-Galactosylglucosylceramide N-Acetylgalactosaminyltransferase | Galactosyl glucosyl ceramide + UDP-N-acetyl-D-galactosamine -> GA2 (homo sapiens) + H+ + UDP | cytosol | - | B4GALNT1 | -
HMR_0816: Ganglioside Galactosyltransferase | GA2 (homo sapiens) + UDPgalactose -> GA1 (homo sapiens) + H+ + UDP | cytosol | - | B3GALT4 or B3GALT4 | -
HMR_0817: Beta-Galactoside Alpha-2, 3-Sialyltransferase | CMP-N-acetylneuraminate + GA1 (homo sapiens) -> CMP + GM1b (homo sapiens) + H+ | cytosol | - | ST3GAL1 or ST3GAL4 or ST3GAL2 | -
HMR_0822: HMR 0822 | CMP-N-acetylneuraminate + GM1b (homo sapiens) -> CMP + GD1c (homo sapiens) + H+ | cytosol | - | ST8SIA5 | -
HMR_0823: HMR 0823 | CMP-N-acetylneuraminate + GM1b (homo sapiens) -> CMP + GD1a (homo sapiens) + H+ | cytosol | - | ST6GALNAC5 or ST6GALNAC4 or ST6GALNAC6 or ST6GALNAC3 | -
HMR_0839: HMR 0839 | CMP-N-acetylneuraminate + GD1a (homo sapiens) -> CMP + GT1a (homo sapiens) + H+ | cytosol | - | ST8SIA5 | -
HMR_0854: Alpha-N-Acetylneuraminate Alpha-2, 8-Sialyltransferase | CMP-N-acetylneuraminate + GT1a (homo sapiens) -> CMP + GQ1b (homo sapiens) + H+ | cytosol | - | ST8SIA1 | -
HMR_0847: Exo-Alpha-Sialidase | GQ1b (homo sapiens) + H2O -> N-Acetylneuraminate + GT1b (homo sapiens) | cytosol | - | NEU2 or NEU3 or NEU4 or NEU1 or NEU1 or NEU1 | -
HMR_0846: HMR 0846 | CMP-N-acetylneuraminate + GT1b (homo sapiens) -> CMP + GQ1b (homo sapiens) + H+ | cytosol | - | ST8SIA5 | -
HMR_0848: HMR 0848 | CMP-N-acetylneuraminate + GT1b (homo sapiens) -> CMP + GQ1balpha (homo sapiens) + H+ | cytosol | - | ST6GALNAC6 | -
HMR_0853: Alpha-N-Acetylneuraminate Alpha-2, 8-Sialyltransferase | CMP-N-acetylneuraminate + GD1a (homo sapiens) -> CMP + GT1b (homo sapiens) + H+ | cytosol | - | ST8SIA1 | -
HMR_0819: Beta-Galactosidase | GA1 (homo sapiens) + H2O -> GA2 (homo sapiens) + D-Galactose | cytosol | - | LCT or GLB1L or GLB1 | -
HMR_0821: Beta-N-Acetylhexosaminidase | GA2 (homo sapiens) + H2O -> N-Acetyl-D-galactosamine + Galactosyl glucosyl ceramide | cytosol | - | HEXB or HEXD or HEXA | -
HMR_0859: Lactosylceramide 1, 3-N-Acetyl-Beta-D-Glucosaminyltransferase | Galactosyl glucosyl ceramide + UDP-N-acetyl-D-glucosamine -> (Gal)1 (Glc)1 (GlcNAc)1 (Cer)1 + H+ + UDP | cytosol | - | B3GNT5 | -
HMR_0875: HMR 0875 | (Gal)1 (Glc)1 (GlcNAc)1 (Cer)1 + UDPgalactose -> Paragloboside + H+ + UDP | cytosol | - | B4GALT1 or B4GALT2 or B4GALT4 or B4GALT3 | -
HMR_0876: Neolactotetraosylceramide Alpha-2, 3-Sialyltransferase | Paragloboside + CMP-N-acetylneuraminate -> Sialyl-3-paragloboside + CMP + H+ | cytosol | - | ST3GAL6 | -
HMR_0877: Alpha-N-Acetylneuraminate Alpha-2, 8-Sialyltransferase | Sialyl-3-paragloboside + CMP-N-acetylneuraminate -> 3',8'-LD1 + CMP + H+ | cytosol | - | ST8SIA1 | -
HMR_0889: N-Acetyllactosaminide Beta-1, 3-N-Acetylglucosaminyltransferase | Paragloboside + UDP-N-acetyl-D-glucosamine -> NLc5Cer + H+ + UDP | cytosol | - | B3GNT2 or B4GAT1 or B3GNT4 or B3GNT3 | -
HMR_0890: HMR 0890 | NLc5Cer + UDPgalactose -> I-antigen + H+ + UDP | cytosol | - | B4GALT1 or B4GALT2 or B4GALT4 or B4GALT3 | -
HMR_0910: HMR 0910 | CMP-N-acetylneuraminate + I-antigen -> VI3NeuAc-nLc6Cer + CMP + H+ | cytosol | - | ST3GAL6 | -
HMR_0906: HMR 0906 | I-antigen + UDP-N-acetyl-D-glucosamine -> (Gal)3 (Glc)1 (GlcNAc)3 (Cer)1 + H+ + UDP | cytosol | - | GCNT2 | -
HMR_0907: HMR 0907 | (Gal)3 (Glc)1 (GlcNAc)3 (Cer)1 + UDPgalactose -> Lactoisooctaosylceramide ((Gal)4 (Glc)1 (GlcNAc)3 (Cer)1) + UDP | cytosol | - | - | -
HMR_0860: Glucosaminylgalactosylglucosylceramide Beta-Galactosyltransferase | (Gal)1 (Glc)1 (GlcNAc)1 (Cer)1 + UDPgalactose -> Lc4Cer + H+ + UDP | cytosol | - | B3GALT2 or B3GALT1 or B3GALT5 | -
HMR_0849: Lactosylceramide Alpha-2, 3-Sialyltransferase | CMP-N-acetylneuraminate + GA2 (homo sapiens) -> CMP + Ganglioside GM2 (homo sapiens) + H+ | cytosol | - | ST6GALNAC2 or ST3GAL5 | -
HMR_0828: Beta-N-Acetylhexosaminidase | Ganglioside GM2 (homo sapiens) + H2O -> N-Acetyl-D-galactosamine + Ganglioside GM3 (homo sapiens) | cytosol | - | HEXB or HEXD or HEXA | -
HMR_0827: (N-Acetylneuraminyl)-Galactosylglucosylceramide N-Acetylgalactosaminyltransferase | Ganglioside GM3 (homo sapiens) + UDP-N-acetyl-D-galactosamine -> Ganglioside GM2 (homo sapiens) + H+ + UDP | cytosol | - | B4GALNT1 | -
HMR_0829: Ganglioside Galactosyltransferase | Ganglioside GM2 (homo sapiens) + UDPgalactose -> Ganglioside GM1 (homo sapiens) + H+ + UDP | cytosol | - | B3GALT4 or B3GALT4 | -
HMR_0830: Beta-Galactosidase | Ganglioside GM1 (homo sapiens) + H2O -> D-Galactose + Ganglioside GM2 (homo sapiens) | cytosol | - | LCT or GLB1L or GLB1 | -
HMR_0851: Alpha-N-Acetylneuraminate Alpha-2, 8-Sialyltransferase | CMP-N-acetylneuraminate + Ganglioside GM2 (homo sapiens) -> CMP + GD2 (homo sapiens) + H+ | cytosol | - | ST8SIA1 | -
HMR_0843: Ganglioside Galactosyltransferase | GD2 (homo sapiens) + UDPgalactose -> GD1b (homo sapiens) + H+ + UDP | cytosol | - | B3GALT4 or B3GALT4 | -
HMR_0844: Beta-Galactoside Alpha-2, 3-Sialyltransferase | CMP-N-acetylneuraminate + GD1b (homo sapiens) -> CMP + GT1b (homo sapiens) + H+ | cytosol | - | ST3GAL1 or ST3GAL4 or ST3GAL2 | -
HMR_0837: Beta-Galactoside Alpha-2, 3-Sialyltransferase | CMP-N-acetylneuraminate + Ganglioside GM1 (homo sapiens) -> CMP + GD1a (homo sapiens) + H+ | cytosol | - | ST3GAL1 or ST3GAL4 or ST3GAL2 | -
HMR_0852: Alpha-N-Acetylneuraminate Alpha-2, 8-Sialyltransferase | CMP-N-acetylneuraminate + Ganglioside GM1 (homo sapiens) -> CMP + GD1b (homo sapiens) + H+ | cytosol | - | ST8SIA1 | -
HMR_0841: Alpha-N-Acetylneuraminate Alpha-2, 8-Sialyltransferase | CMP-N-acetylneuraminate + Ganglioside GM3 (homo sapiens) -> CMP + GD3 (homo sapiens) + H+ | cytosol | - | ST8SIA1 | -
HMR_0855: Alpha-N-Acetylneuraminate Alpha-2, 8-Sialyltransferase | CMP-N-acetylneuraminate + GD3 (homo sapiens) -> CMP + GT3 (homo sapiens) + H+ | cytosol | - | ST8SIA5 or ST8SIA1 | -
HMR_0842: (N-Acetylneuraminyl)-Galactosylglucosylceramide N-Acetylgalactosaminyltransferase | GD3 (homo sapiens) + UDP-N-acetyl-D-galactosamine -> GD2 (homo sapiens) + H+ + UDP | cytosol | - | B4GALNT1 | -
HMR_0820: Lactosylceramide Alpha-2, 3-Sialyltransferase | CMP-N-acetylneuraminate + GA1 (homo sapiens) -> CMP + Ganglioside GM1 (homo sapiens) + H+ | cytosol | - | ST3GAL5 | -
HMR_0805: Globotriaosylceramide 3-Beta-N-Acetylgalactosaminyltransferase | Trihexosyl ceramide (homo sapiens) + UDP-N-acetyl-D-galactosamine -> Globoside (homo sapiens) + H+ + UDP | cytosol | - | B3GALNT1 | -
HMR_0810: Globoside Alpha-N-Acetylgalactosaminyltransferase | Globoside (homo sapiens) + UDP-N-acetyl-D-galactosamine -> N-Acetyl-D-galactosaminyl-N-Acetyl-D-galactosaminyl-1,3-D-galactosyl-1,4-D-galactosyl-1,4-D-glucosylceramide + H+ + UDP | cytosol | - | GBGT1 | -
HMR_0809: HMR 0809 | Globoside (homo sapiens) + UDPgalactose -> Galactosylgloboside (homo sapiens) + H+ + UDP | cytosol | - | - | -
HMR_0812: Beta-Galactoside Alpha-2, 3-Sialyltransferase | CMP-N-acetylneuraminate + Galactosylgloboside (homo sapiens) -> Monosialylgalactosylgloboside + CMP | cytosol | - | ST3GAL1 or ST3GAL4 or ST3GAL2 | -
HMR_0814: Alpha-N-Acetylneuraminate Alpha-2, 8-Sialyltransferase | Monosialylgalactosylgloboside + UDP-N-acetyl-D-galactosamine -> V3(Neuac)2-Gb5Cer ((Gal)3 (GalNAc)1 (Glc)1 (Neu5Ac)2 (Cer)1) + UDP | cytosol | - | ST8SIA1 | -
HMR_0836: Beta-N-Acetylhexosaminidase | Gm2A:Gm2-Ganglioside + H2O -> Gm2A + N-Acetyl-D-galactosamine + Ganglioside GM3 (homo sapiens) | lysosome | - | HEXB or HEXD or HEXA | -
HMR_0835: HMR 0835 | Gm2A + Ganglioside GM2 (homo sapiens) -> Gm2A:Gm2-Ganglioside | lysosome | - | GM2A | -
HMR_0806: Globotriaosylceramide 3-Beta-N-Acetylgalactosaminyltransferase | Trihexosyl ceramide (homo sapiens) + UDP-N-acetyl-D-galactosamine -> Globoside (homo sapiens) + H+ + UDP | lysosome | - | B3GALNT1 | -
HMR_0808: Beta-N-Acetylhexosaminidase | Globoside (homo sapiens) + H2O -> N-Acetyl-D-galactosamine + Trihexosyl ceramide (homo sapiens) | lysosome | - | HEXB or HEXD or HEXA | -

Genes: GALC, NAGA, ST8SIA1, ST3GAL1, ST3GAL4, ST3GAL2, ST8SIA5, ST6GALNAC5, ST6GALNAC4, ST6GALNAC6, ST6GALNAC3, ST3GAL5, NEU2, NEU3, NEU4, NEU1, B4GALNT1, LCT, GLB1L, GLB1, HEXB, HEXD, HEXA, B3GALT4, ABO, FUT5, FUT6, FUT3, B4GALT1, B4GALT2, B4GALT4, B4GALT3, ST3GAL6, FUT9, FUT4, GLA, B3GALNT1, B4GALT6, UGT8, GM2A, ST6GALNAC2, B3GNT5, B3GALT2, B3GALT1, B3GALT5, FUT1, FUT2, FUT7, B3GNT2, B4GAT1, B3GNT4, B3GNT3, GCNT2, GBGT1